Reaction: S-Adenosyl-L-methionine + (2R,3S)-3-Isopropylmalate <-> Unknown + S-Adenosyl-L-homocysteine (SABIO-RK)
MetaNetX Reaction: MNXR172900

Saccharomyces cerevisiae: trans-aconitate 3-methyltransferase (EC 2.1.1.145).
  - (2R,3S)-3-Isopropylmalate + S-Adenosyl-L-methionine => S-Adenosyl-L-homocysteine + Unknown; rate law Michaelis-Menten; recombinant; pH 7, 30 °C; Km((2R,3S)-3-Isopropylmalate) 0.000127 M, Vmax/Km((2R,3S)-3-Isopropylmalate) 0.007783 l g^-1 s^-1, Vmax 9.867e-07 mol s^-1 g^-1, concentration(unknown compound) 0.0008 mg/ml, concentration(S-Adenosyl-L-methionine) 1e-05 M, concentration((2R,3S)-3-Isopropylmalate) 0 to 0.001 M
Also curated for: Saccharomyces cerevisiae EC 2.1.1.145 trans-aconitate 3-methyltransferase (PMID 15147181).